Pathway figure: Interaction of interleukin-2 (IL-2) and IL-15 with their receptors and downstream signaling pathways
Paper: Immunomodulatory Effects of IL-2 and IL-15; Implications for Cancer Immunotherapy. Ying Yang, et al. Cancers (Basel). 2020 Dec;12(12):3586. PMC7761238, F1
Text mining of the figure suggests these Homo sapiens genes: IL15RA, IL2RA, JAK1, JAK3, STAT3, MTOR

Caption: Interaction of interleukin-2 (IL-2) and IL-15 with their receptors and downstream signaling pathways. Receptors for IL-2 and IL-15 share two mutual submits, the common cytokine receptor γ-chain (γc) and the β-chain IL-2/15Rβ. Secreted IL-2 binds to its unique receptor submit IL-2Rα while membrane-associated IL-15 is trans-presented by monocytes or dendritic cells to NK cells or CD8+ T cells through binding with IL-15Rα, and then forms the high-affinity heterotrimeric receptor complex allowing the activation of downstream signaling. Both IL-2 and IL-15 mainly trigger the phosphorylation of the Janus kinase (JAK)/signal transducer and activator of transcription (STAT) pathway, which could be limited by CIS/SOCS as a negative feedback. The phosphorylated STAT dimers or tetramers then translocate into the nucleus to regulate the transcription of target genes. Other pathways including RAS/Raf/MAPK and phosphoinositol 3-kinase (PI3K)/AKT are also activated by the ligation of these cytokines, contributing to the complex physical impacts of IL-2 and IL-15 on various immune cells.
